A human signalling or metabolic network element (an asterisk marks a variant)

## Definition
TAX -| CDKN2B

## Steps
1) TAX (tax) inhibits CDKN2B.

## Perturbants
* K21857 (TAX)  tax; HTLV protein Tax-1

## Genes
* CDKN2B; cyclin dependent kinase inhibitor 2B (GeneID 1030)

Name of this network: HTLV-1 Tax to p15-cell cycle G1/S
KEGG network element N00495, Homo sapiens
Type: Pathogen

## Network maps
* Cell cycle (cancer) (nt06230)
* Human T-cell leukemia virus 1 (HTLV-1) (nt06160)

## Pathways
* Human T-cell leukemia virus 1 infection (hsa05166)

## Diseases
* Adult T-cell leukemia (H00009)

## References
* Suzuki T et al. Down-regulation of the INK4 family of cyclin-dependent kinase inhibitors by tax protein of HTLV-1 through two distinct mechanisms. Virology 259:384-91 (1999) doi:10.1006/viro.1999.9760
* Boxus M et al. The HTLV-1 Tax interactome. Retrovirology 5:76 (2008) doi:10.1186/1742-4690-5-76
